Caption: The BioPortal ontology repository. In the figure, the user is browsing the National Cancer Institute Thesaurus. A tree browser along the left-hand side of the screen allows the user to navigate the taxonomic hierarchy of the ontology. The visualization window on the right facilitates exploration of complex relationships—here, the pathway between the selected term (Lambert–Eaton myasthenic syndrome) and its superclasses in the hierarchy. The menu bar above the visualization window allows the user to change the view to examine the details of the selected term, end-user notes regarding the term or its descendants, mappings between the term and related terms in other ontologies, or links between the selected term and the data sources referenced in the National Center for Biomedical Ontology Resource Index.
Paper: The National Center for Biomedical Ontology. Mark A Musen, et al. J Am Med Inform Assoc. 2012 Mar-Apr;19(2):190-195. PMC3277625, F1
Pathway figure: The BioPortal ontology repository
